Multiaminoacyl-tRNA synthetase
Type: complex
Organism: Homo sapiens
Identifier: SIGNOR-C472
Members: EEF1E1, EPRS1, DARS1, IARS1, QARS1, RARS1, MARS1, AIMP1, AIMP2, KARS1, LARS1

Curated causal relations that act on it:
AIMP1 (Aminoacyl tRNA synthase complex-interacting multifunctional protein 1) is a component of Multiaminoacyl-tRNA synthetase (complex).
  Evidence (PMID 32644155; Homo sapiens): In mammalian cells, eight cytoplasmic aminoacyl-tRNA synthetases (AARS), and three non-synthetase proteins, reside in a large multi-tRNA synthetase complex (MSC). the MSC is suggested to be a super-complex of two identical, symmetrically arranged sub-units, each containing a single copy of the constituents, with the exception of LysRS which is present as a dimer in each sub-unit (Figure 1B, adapted from (27,28)). The sub-units are proposed to be joined by dimers of AspRS and the ProRS domain of GluProRS, and possibly by LysRS tetramers (20). Four AARSs containing GST-like domains important in protein-protein interactions form a MetRS-AIMP3–GluProRS–AIMP2 core of the complex (27,29). These proteins, together with AspRS, and possibly LeuRS and IleRS (30), form a distinct sub-complex denoted as sub-complex I (27). Sub-complex II consists of AIMP1, GlnRS, ArgRS, a dimer of LysRS, and AIMP2 (which is shared by both sub-complexes).

AIMP2 (Aminoacyl tRNA synthase complex-interacting multifunctional protein 2) is a component of Multiaminoacyl-tRNA synthetase (complex).
  Evidence (PMID 32644155; Homo sapiens): In mammalian cells, eight cytoplasmic aminoacyl-tRNA synthetases (AARS), and three non-synthetase proteins, reside in a large multi-tRNA synthetase complex (MSC). the MSC is suggested to be a super-complex of two identical, symmetrically arranged sub-units, each containing a single copy of the constituents, with the exception of LysRS which is present as a dimer in each sub-unit (Figure (Figure1B,1B, adapted from (27,28)). The sub-units are proposed to be joined by dimers of AspRS and the ProRS domain of GluProRS, and possibly by LysRS tetramers (20). Four AARSs containing GST-like domains important in protein-protein interactions form a MetRS-AIMP3–GluProRS–AIMP2 core of the complex (27,29). These proteins, together with AspRS, and possibly LeuRS and IleRS (30), form a distinct sub-complex denoted as sub-complex I (27). Sub-complex II consists of AIMP1, GlnRS, ArgRS, a dimer of LysRS, and AIMP2 (which is shared by both sub-complexes).

DARS1 (Aspartate--tRNA ligase, cytoplasmic) is a component of Multiaminoacyl-tRNA synthetase (complex).
  Evidence (PMID 32644155; Homo sapiens): In mammalian cells, eight cytoplasmic aminoacyl-tRNA synthetases (AARS), and three non-synthetase proteins, reside in a large multi-tRNA synthetase complex (MSC). the MSC is suggested to be a super-complex of two identical, symmetrically arranged sub-units, each containing a single copy of the constituents, with the exception of LysRS which is present as a dimer in each sub-unit (Figure (Figure1B,1B, adapted from (27,28)). The sub-units are proposed to be joined by dimers of AspRS and the ProRS domain of GluProRS, and possibly by LysRS tetramers (20). Four AARSs containing GST-like domains important in protein-protein interactions form a MetRS-AIMP3–GluProRS–AIMP2 core of the complex (27,29). These proteins, together with AspRS, and possibly LeuRS and IleRS (30), form a distinct sub-complex denoted as sub-complex I (27). Sub-complex II consists of AIMP1, GlnRS, ArgRS, a dimer of LysRS, and AIMP2 (which is shared by both sub-complexes).

EEF1E1 (Eukaryotic translation elongation factor 1 epsilon-1) is a component of Multiaminoacyl-tRNA synthetase (complex).
  Evidence (PMID 32644155; Homo sapiens): In mammalian cells, eight cytoplasmic aminoacyl-tRNA synthetases (AARS), and three non-synthetase proteins, reside in a large multi-tRNA synthetase complex (MSC). the MSC is suggested to be a super-complex of two identical, symmetrically arranged sub-units, each containing a single copy of the constituents, with the exception of LysRS which is present as a dimer in each sub-unit (Figure (Figure1B,1B, adapted from (27,28)). The sub-units are proposed to be joined by dimers of AspRS and the ProRS domain of GluProRS, and possibly by LysRS tetramers (20). Four AARSs containing GST-like domains important in protein-protein interactions form a MetRS-AIMP3–GluProRS–AIMP2 core of the complex (27,29). These proteins, together with AspRS, and possibly LeuRS and IleRS (30), form a distinct sub-complex denoted as sub-complex I (27). Sub-complex II consists of AIMP1, GlnRS, ArgRS, a dimer of LysRS, and AIMP2 (which is shared by both sub-complexes).

EPRS1 (Bifunctional glutamate/proline--tRNA ligase) is a component of Multiaminoacyl-tRNA synthetase (complex).
  Evidence (PMID 32644155; Homo sapiens): In mammalian cells, eight cytoplasmic aminoacyl-tRNA synthetases (AARS), and three non-synthetase proteins, reside in a large multi-tRNA synthetase complex (MSC). the MSC is suggested to be a super-complex of two identical, symmetrically arranged sub-units, each containing a single copy of the constituents, with the exception of LysRS which is present as a dimer in each sub-unit (Figure (Figure1B,1B, adapted from (27,28)). The sub-units are proposed to be joined by dimers of AspRS and the ProRS domain of GluProRS, and possibly by LysRS tetramers (20). Four AARSs containing GST-like domains important in protein-protein interactions form a MetRS-AIMP3–GluProRS–AIMP2 core of the complex (27,29). These proteins, together with AspRS, and possibly LeuRS and IleRS (30), form a distinct sub-complex denoted as sub-complex I (27). Sub-complex II consists of AIMP1, GlnRS, ArgRS, a dimer of LysRS, and AIMP2 (which is shared by both sub-complexes).

IARS1 (Isoleucine--tRNA ligase, cytoplasmic) is a component of Multiaminoacyl-tRNA synthetase (complex).
  Evidence (PMID 32644155; Homo sapiens): In mammalian cells, eight cytoplasmic aminoacyl-tRNA synthetases (AARS), and three non-synthetase proteins, reside in a large multi-tRNA synthetase complex (MSC). the MSC is suggested to be a super-complex of two identical, symmetrically arranged sub-units, each containing a single copy of the constituents, with the exception of LysRS which is present as a dimer in each sub-unit (Figure (Figure1B,1B, adapted from (27,28)). The sub-units are proposed to be joined by dimers of AspRS and the ProRS domain of GluProRS, and possibly by LysRS tetramers (20). Four AARSs containing GST-like domains important in protein-protein interactions form a MetRS-AIMP3–GluProRS–AIMP2 core of the complex (27,29). These proteins, together with AspRS, and possibly LeuRS and IleRS (30), form a distinct sub-complex denoted as sub-complex I (27). Sub-complex II consists of AIMP1, GlnRS, ArgRS, a dimer of LysRS, and AIMP2 (which is shared by both sub-complexes).

KARS1 (Lysine--tRNA ligase) is a component of Multiaminoacyl-tRNA synthetase (complex).
  Evidence (PMID 32644155; Homo sapiens): In mammalian cells, eight cytoplasmic aminoacyl-tRNA synthetases (AARS), and three non-synthetase proteins, reside in a large multi-tRNA synthetase complex (MSC). the MSC is suggested to be a super-complex of two identical, symmetrically arranged sub-units, each containing a single copy of the constituents, with the exception of LysRS which is present as a dimer in each sub-unit (Figure (Figure1B,1B, adapted from (27,28)). The sub-units are proposed to be joined by dimers of AspRS and the ProRS domain of GluProRS, and possibly by LysRS tetramers (20). Four AARSs containing GST-like domains important in protein-protein interactions form a MetRS-AIMP3–GluProRS–AIMP2 core of the complex (27,29). These proteins, together with AspRS, and possibly LeuRS and IleRS (30), form a distinct sub-complex denoted as sub-complex I (27). Sub-complex II consists of AIMP1, GlnRS, ArgRS, a dimer of LysRS, and AIMP2 (which is shared by both sub-complexes).

LARS1 (Leucine--tRNA ligase, cytoplasmic) is a component of Multiaminoacyl-tRNA synthetase (complex).
  Evidence (PMID 32644155; Homo sapiens): In mammalian cells, eight cytoplasmic aminoacyl-tRNA synthetases (AARS), and three non-synthetase proteins, reside in a large multi-tRNA synthetase complex (MSC). the MSC is suggested to be a super-complex of two identical, symmetrically arranged sub-units, each containing a single copy of the constituents, with the exception of LysRS which is present as a dimer in each sub-unit (Figure (Figure1B,1B, adapted from (27,28)). The sub-units are proposed to be joined by dimers of AspRS and the ProRS domain of GluProRS, and possibly by LysRS tetramers (20). Four AARSs containing GST-like domains important in protein-protein interactions form a MetRS-AIMP3–GluProRS–AIMP2 core of the complex (27,29). These proteins, together with AspRS, and possibly LeuRS and IleRS (30), form a distinct sub-complex denoted as sub-complex I (27). Sub-complex II consists of AIMP1, GlnRS, ArgRS, a dimer of LysRS, and AIMP2 (which is shared by both sub-complexes).

MARS1 (Methionine--tRNA ligase, cytoplasmic) is a component of Multiaminoacyl-tRNA synthetase (complex).
  Evidence (PMID 32644155; Homo sapiens): In mammalian cells, eight cytoplasmic aminoacyl-tRNA synthetases (AARS), and three non-synthetase proteins, reside in a large multi-tRNA synthetase complex (MSC). the MSC is suggested to be a super-complex of two identical, symmetrically arranged sub-units, each containing a single copy of the constituents, with the exception of LysRS which is present as a dimer in each sub-unit (Figure (Figure1B,1B, adapted from (27,28)). The sub-units are proposed to be joined by dimers of AspRS and the ProRS domain of GluProRS, and possibly by LysRS tetramers (20). Four AARSs containing GST-like domains important in protein-protein interactions form a MetRS-AIMP3–GluProRS–AIMP2 core of the complex (27,29). These proteins, together with AspRS, and possibly LeuRS and IleRS (30), form a distinct sub-complex denoted as sub-complex I (27). Sub-complex II consists of AIMP1, GlnRS, ArgRS, a dimer of LysRS, and AIMP2 (which is shared by both sub-complexes).

QARS1 (Glutamine--tRNA ligase) is a component of Multiaminoacyl-tRNA synthetase (complex).
  Evidence (PMID 32644155; Homo sapiens): In mammalian cells, eight cytoplasmic aminoacyl-tRNA synthetases (AARS), and three non-synthetase proteins, reside in a large multi-tRNA synthetase complex (MSC). the MSC is suggested to be a super-complex of two identical, symmetrically arranged sub-units, each containing a single copy of the constituents, with the exception of LysRS which is present as a dimer in each sub-unit (Figure (Figure1B,1B, adapted from (27,28)). The sub-units are proposed to be joined by dimers of AspRS and the ProRS domain of GluProRS, and possibly by LysRS tetramers (20). Four AARSs containing GST-like domains important in protein-protein interactions form a MetRS-AIMP3–GluProRS–AIMP2 core of the complex (27,29). These proteins, together with AspRS, and possibly LeuRS and IleRS (30), form a distinct sub-complex denoted as sub-complex I (27). Sub-complex II consists of AIMP1, GlnRS, ArgRS, a dimer of LysRS, and AIMP2 (which is shared by both sub-complexes).

RARS1 (Arginine--tRNA ligase, cytoplasmic) is a component of Multiaminoacyl-tRNA synthetase (complex).
  Evidence (PMID 32644155; Homo sapiens): In mammalian cells, eight cytoplasmic aminoacyl-tRNA synthetases (AARS), and three non-synthetase proteins, reside in a large multi-tRNA synthetase complex (MSC). the MSC is suggested to be a super-complex of two identical, symmetrically arranged sub-units, each containing a single copy of the constituents, with the exception of LysRS which is present as a dimer in each sub-unit (Figure (Figure1B,1B, adapted from (27,28)). The sub-units are proposed to be joined by dimers of AspRS and the ProRS domain of GluProRS, and possibly by LysRS tetramers (20). Four AARSs containing GST-like domains important in protein-protein interactions form a MetRS-AIMP3–GluProRS–AIMP2 core of the complex (27,29). These proteins, together with AspRS, and possibly LeuRS and IleRS (30), form a distinct sub-complex denoted as sub-complex I (27). Sub-complex II consists of AIMP1, GlnRS, ArgRS, a dimer of LysRS, and AIMP2 (which is shared by both sub-complexes).